A glycan

Properties
Mass: 1201.1 (Cer)
Composition: (Gal)3 (Glc)1 (GlcNAc)2 (LFuc)1 (Cer)1

This glycan is (Gal)3 (Glc)1 (GlcNAc)2 (LFuc)1 (Cer)1.
KEGG glycan G05166

Cross-references
CCSD
GlyTouCan: G64968QT
JCGGDB: JCGG-STR000199
